Pathway: menaquinone biosynthesis
Organism: Deinococcus radiodurans (strain ATCC 13939 / DSM 20539 / JCM 16871 / CCUG 27074 / LMG 4051 / NBRC 15346 / NCIMB 9279 / VKM B-1422 / R1)

Class: Quinol/quinone metabolism

Member: Aminodeoxyfutalosine deaminase, gene DR_0824, UniProt Q9RW45, EC 3.5.4.40
  6-amino-6-deoxyfutalosine + H2O + H(+) = futalosine + NH4(+) [RHEA:40075] PMID:23972005
  Cofactors: Zn(2+)
  Function: Catalyzes the deamination of aminodeoxyfutalosine (AFL) into futalosine (FL). To a lesser extent, can also deaminate 5'-deoxyadenosine, 5'-methylthioadenosine, 2'-deoxyadenosine, adenosine, 1-(6-amino-9H-purin-9-yl)-1-deoxy-N-ethyl-beta-D-ribofuranuronamide (NECA), and S-adenosylhomocysteine.

Sub-pathway: menaquinol from 1,4-dihydroxy-2-naphthoate
Step 2 of 2: Demethylmenaquinone methyltransferase, gene menG (DR_2405), UniProt Q9RRT0, EC 2.1.1.163
  a 2-demethylmenaquinol + S-adenosyl-L-methionine = a menaquinol + S-adenosyl-L-homocysteine + H(+) [RHEA:42640]
  Function: Methyltransferase required for the conversion of demethylmenaquinol (DMKH2) to menaquinol (MKH2).
  Evidence for the pathway: by sequence model
